Signed pathway graph from BioCarta. Organism: Homo sapiens.

AP-1 activates transcription of (+) CCL4; HSMCR30
MIP-1beta/CCR5/g-alpha-q is a complex of CCR5/g-alpha-q, CCL4
MIP-1beta/CCR5/g-alpha-q activates or gives rise to (+) PLCG1
PIP2 activates or gives rise to (+) IP3; DAG
IP3 activates or gives rise to (+) Ca2+
SDF-1/CXCR4/g-alpha-q is a complex of CXCR4/g-alpha-q, CXCL12
SDF-1/CXCR4/g-alpha-q activates or gives rise to (+) PLCG1
PLCG1 activates or gives rise to (+) DAG
EGTA inhibits (-) Ca2+
Lanthanum inhibits (-) Ca2+
gp120/CCR5/g-alpha-q is a complex of CCR5/g-alpha-q, gp120

Genes (7): CCL2, CCL4, CCR5, CXCL12, CXCR4, ITIH4, PLCG1

Pathway: pertussis toxin-insensitive ccr5 signaling in macrophage